Pathway figure: Where Do MAIT Cells Fit in the Family of Unconventional T Cells?
Paper: Where Do MAIT Cells Fit in the Family of Unconventional T Cells?. Laurent Gapin. PLoS Biol. 2009 Mar;7(3):e1000070. PMC2661962, F1
Text mining of the figure suggests these Homo sapiens genes: CD4, CD1D, ZBTB16, CD27, MR1
Text mining of the figure suggests these Mus musculus genes: Cd4, dp, Zbtb16, Cd27, Mr1

Caption: NKT and MAIT cells both arise in the thymus from uncommitted DN precursors. The cells progress to the DP CD4+ CD8+ stage, where they presumably randomly rearrange the TCR. Thymocytes that express a TCR that interacts with CD1d bound to self-glycolipid, expressed by other DP thymocytes, enter the i NKT lineage. Homotypic interactions between SLAM and Ly108 molecules, also expressed at the surface of DP thymocytes, are required for progression into the i NKT cell lineage. Thymocytes that express a TCR that interacts with MR1 expressed at the surface of an undefined myeloid cell type are positively selected into the MAIT cell lineage. Such lineage commitment does not require SLAM/SAP signaling. Whether other specific signaling pathways are required for the generation of MAIT cells remains to be determined. After selection, iNKT cell precursors undergo a series of differentiation steps characterized by the sequential expression of several cell surface markers (HSA [heat-stable antigen], CD44, and NK1.1), as depicted. How MAIT cells mature to their characteristic phenotype is currently unknown. The earliest iNKT cell precursor found in the thymus expresses the highest level of the transcription factor Zbtb16. Zbtb16 expression level then decreases as the cell progresses further in the differentiation pathway. At least four distinct immature i NKT cell populations have been identified in the thymus. Most iNKT cells that emigrate from the thymus do so in an immature form (CD44high, NK1.1−) and can continue their final maturation in the periphery (spleen/liver). Some mature iNKT cells also migrate to the periphery, but many remain as long-term residents of the thymus. MAIT cells leave the thymus with a naïve phenotype and expand in peripheral organs such as the lymph nodes and the mucosa epithelia (such as the lamina propria), where they expand upon interactions with B cells. This cell expansion is associated with the expression of Zbtb16 and the acquisition of a “memory” phenotype.
